gamma-Pentachlorocyclohexene (cpd04000) in ModelSEED biochemistry

formula C6H5Cl5, charge 0, mass 252.0; SMILES ClC1=C[C@@H](Cl)[C@H](Cl)[C@H](Cl)[C@H]1Cl; InChIKey MQYAVRUCONBHOR-JSTMLOLSSA-N

Synonyms: (1,3R,4S,5S,6R)-pentachlorocyclohexene; (3R,4S,5S,6R)-1,3,4,5,6-pentachlorocyclohexene; (3R,4S,5S,6R)-pentachlorocyclohexene; 1,3(R),4(S),5(S),6(R)-PCCH; 3(R),4(S),5(S),6(R)-PCCH; gamma-PCCH; gamma-pentachlorocyclohexane

KEGG C06596; MetaCyc GAMMA-PENTACHLOROCYCLOHEXANE; ChEBI 10576

Formed in:
- Benzene hexachloride <=> H+ + Cl- + gamma-Pentachlorocyclohexene (rxn03687, EC 4.5.1.-)
Consumed in:
- gamma-Pentachlorocyclohexene <=> H+ + Cl- + 1,3,4,6-Tetrachloro-1,4-cyclohexadiene (rxn03688, EC 4.5.1.-)